# Calcineurin (subunit CnA) -Cacng8 complex

Organism: Rattus norvegicus
Source: CORUM
Cell line: hippocampal neurons
Purification: anti bait coimmunoprecipitation
Reference: PMID 24418105

Transmembrane alpha-amino-3-hydroxy-5-methyl-4-isoxazole propionate (AMPA) receptor regulatory proteins (TARPs) are auxiliary subunits that regulate AMPA receptor trafficking to the plasma membrane and localization to postsynaptic sites. The classical TARP family consists of four members: stargazin/gamma-2, gamma-3, gamma-4 and gamma-8. The TARP gamma-8 isoform, which is highly expressed in the hippocampus, has a unique, long C-terminal domain with five distinct regions: two glycine-rich regions, a serine/arginine-rich region, a proline/alanine (P/A) rich region, and a PSD-95/Dlg/ZO-1 (PDZ) binding motif. Calcineurin interacts with TARP gamma-8 in a Ca2+-dependent manner and co-localizes with TARP gamma-8 in rat primary hippocampal neurons. The long C-terminal tail of TARP gamma-8 is essential for association with calcineurin.

Subunits (2):
- Cacng8 (calcium voltage-gated channel auxiliary subunit gamma 8): Voltage-dependent calcium channel gamma-8 subunit
- Ppp3ca (protein phosphatase 3 catalytic subunit alpha): Serine/threonine-protein phosphatase 2B catalytic subunit alpha isoform

Synonyms: Calcineurin (subunit CnA) -TARP gamma-8 complex
Functions: receptor activity; receptor binding; transmembrane transport; calcium channel activity
